Melatonin biosynthesis in Gallus gallus (Chicken)

Class: Aromatic compound metabolism

Sub-pathway: melatonin from serotonin
Step 1 of 2: Serotonin N-acetyltransferase, gene AANAT, UniProt P79774, EC 2.3.1.87
  a 2-arylethylamine + acetyl-CoA = an N-acetyl-2-arylethylamine + CoA + H(+) [RHEA:20497]
  serotonin + acetyl-CoA = N-acetylserotonin + CoA + H(+) [RHEA:25217]
  tryptamine + acetyl-CoA = N-acetyltryptamine + CoA + H(+) [RHEA:66196]
  2-phenylethylamine + acetyl-CoA = N-(2-phenylethyl)acetamide + CoA + H(+) [RHEA:66148]
  tyramine + acetyl-CoA = N-acetyltyramine + CoA + H(+) [RHEA:66136]
  Location: Cytoplasm
Step 1 of 2: Acetylserotonin O-methyltransferase, gene ASMT, UniProt Q92056, EC 2.1.1.4
  N-acetylserotonin + S-adenosyl-L-methionine => melatonin + S-adenosyl-L-homocysteine + H(+) [RHEA:15573] PMID:1372168
  Evidence for the pathway: curator inference (PMID:1372168)
